Complex: PTEN-PP1MA-SMAD2-SMAD3 complex
Species: Homo sapiens
Database: CORUM
Functions: transforming growth factor beta receptor signaling pathway
Cell line: Human dermal fibroblast cells
Purification: coimmunoprecipitation
Reference: PMID 18482992

Subunits (4):
- PPM1A (protein phosphatase, Mg2+/Mn2+ dependent 1A): Protein phosphatase 1A
- PTEN (phosphatase and tensin homolog): Phosphatidylinositol 3,4,5-trisphosphate 3-phosphatase and dual-specificity protein phosphatase PTEN
- SMAD2 (SMAD family member 2): Mothers against decapentaplegic homolog 2
- SMAD3 (SMAD family member 3): Mothers against decapentaplegic homolog 3
